Pathway figure: Inhibition of the IFN Response by Bluetongue Virus: The Story So Far
Paper: Inhibition of the IFN Response by Bluetongue Virus: The Story So Far. José Manuel Rojas, et al. Front Microbiol. 2021;12:692069. PMC8217435, F3
Possible Homo sapiens genes, matched automatically to the figure's text: MYD88, TLR3, IRF3, TRAF3, IRF7, TBK1, MAVS
Possible Mus musculus genes, matched automatically to the figure's text: Myd88, Tlr3, Irf3, Traf3, Irf7, Tbk1, Mavs

Caption: BTV sensing by PRRs. (A) Ubiquitously expressed RLRs can detect BTV dsRNA presence in the cytoplasm. RIG-I and MDA-5 are involved in BTV recognition and this triggers a signaling cascade that results in IFN induction through activation of the MAVS/TBK1 pathway. (B) In macrophages, TLR3 in endosomes can also recognize BTV dsRNA resulting in IFN induction and the generation of an antiviral state. (C) In plasmacytoid DC, which do not express TLR3, PKR is involved in dsRNA recognition in the cytoplasm and IFN induction. IFN induction in these cells is also dependent on the adaptor MyD88 for IFN induction, but recognition is independent of TLR7. Whether other dsRNA sensors, such as DEXD/H-box helicases are involved upstream of MyD88 for dsRNA sensing in pDCs has yet to be determined.
